Reaction: S-Adenosyl-L-methionine + dTDP-L-rhamnose <-> S-Adenosyl-L-homocysteine + dTDP-5-dimethyl-L-lyxose (SABIO-RK)